# ADP-ribosylation factor-like protein 11
KEGG ortholog K07959
Symbol: ARL11

## Functional classification
* KEGG Orthology (KO) > Brite Hierarchies > Protein families: signaling and cellular processes > GTP-binding proteins
* GTP-binding proteins > Small (monomeric) G-proteins > Arf/Sar Family > Others

## Genes in model organisms
* Homo sapiens (human): ARL11
* Mus musculus (house mouse): Arl11
* Rattus norvegicus (rat): Arl11
* Danio rerio (zebrafish): arl11

## References
* Calin GA et al. Familial cancer associated with a polymorphism in ARLTS1. N Engl J Med 352:1667-76 (2005) doi:10.1056/NEJMoa042280
